A mathematical model


Species
- NO: initial 0.1
- NO_GC: initial 0
- NO_GC_slash_kenz_slash_kenz_cplx: initial 0
- NOdegrade: initial 0
- GTP: initial 10
- cGMP: initial 0
- PDE: initial 5
- PDE_slash_kenz_slash_kenz_cplx: initial 0
- PKG: initial 2.5
- cGMP_dot_PKG: initial 0
- cGMP_dot_PKG_slash_kenz_slash_kenz_cplx: initial 0
- Gsub: initial 10.7
- Gsub_star_: initial 0
- PP2A: initial 2.7
- PP2A_Gsub_star_: initial 0
- num_5prime_GMP: initial 0
- GC: initial 3; fixed. Guanylyl Cyclase ... Intracellular concentration is around 3 uM, as sGC is enrcihed in the Purkinje cells (Shinya Kuroda, personal corresspondence).. Conc assumed on the basis of reported data in Ariano et al., PNAS,79:297-300.

Reactions
1. NObindGC: NO + GC <=> NO_GC
   rate = kf * NO * GC - kb * NO_GC
   with kf = 1.66667e-20 litre^2 10^-6 mole^-1 second^-1, kb = 4.16667e-21 litre second^-1
   Kd 250 nM (Stone and Marletta, 1996).. kf - 0.01 kb - 0.0025 Shinya Kuroda, J.Neurosci, 2001, ...
2. degradeNO: NO <=> NOdegrade
   rate = kf * NO - kb * NOdegrade
   with kf = 1.12167e-18 litre second^-1, kb = 0 litre second^-1
   degradation of NO ... kf - 0.673 / sec .... Shinya Kuroda, J.Neurosci, 2001, 21(15):5693-5702
3. cGMPbindPKG: cGMP + PKG <=> cGMP_dot_PKG
   rate = kf * cGMP * PKG - kb * cGMP_dot_PKG
   with kf = 1.66667e-17 litre^2 10^-6 mole^-1 second^-1, kb = 8.33333e-19 litre second^-1
   Kd - 0.05uM Shinya Kuroda, 2001, 21(15):5693-5702.
4. PP2AbindGsub_star_: PP2A + Gsub_star_ <=> PP2A_Gsub_star_
   rate = kf * PP2A * Gsub_star_ - kb * PP2A_Gsub_star_
   with kf = 1.66667e-18 litre^2 10^-6 mole^-1 second^-1, kb = 4.5e-19 litre second^-1
   Kd - 0.27 uM Shinya Kuroda, J.Neurosci, 21(15):5693-5702.
5. dephosphory: Gsub_star_ <=> Gsub
   rate = kf * Gsub_star_ - kb * Gsub
   with kf = 1.66667e-22 litre second^-1, kb = 0 litre second^-1
   kf - 0.0001/sec Shinya Kuroda, J.Neurosci, 2001, 21(15):5693-5702 ... and thru personal ...
6. NO_GC_slash_kenz_1: GTP + NO_GC <=> NO_GC_slash_kenz_slash_kenz_cplx
   rate = k1 * GTP * NO_GC - k2 * NO_GC_slash_kenz_slash_kenz_cplx
   with k1 = 1.36112e-18 litre^2 10^-6 mole^-1 second^-1, k2 = 4.9e-17 litre second^-1
   Km - 45 Vamx - 7.35 Shinya Kuroda, J.Neurosci, 2001, 21(15):5693-5702.
7. NO_GC_slash_kenz_2: NO_GC_slash_kenz_slash_kenz_cplx => cGMP + NO_GC
   rate = k3 * NO_GC_slash_kenz_slash_kenz_cplx
   with k3 = 1.225e-17 litre second^-1
8. PDE_slash_kenz_1: cGMP + PDE <=> PDE_slash_kenz_slash_kenz_cplx
   rate = k1 * cGMP * PDE - k2 * PDE_slash_kenz_slash_kenz_cplx
   with k1 = 1.6125e-17 litre^2 10^-6 mole^-1 second^-1, k2 = 2.58e-17 litre second^-1
   Km - 2 Vmax - 3.87 Thru personal Correspondence with Shinya Kuroda... rates initially from Turko et al., 1998, Biochem J, 329, 505-510
9. PDE_slash_kenz_2: PDE_slash_kenz_slash_kenz_cplx => num_5prime_GMP + PDE
   rate = k3 * PDE_slash_kenz_slash_kenz_cplx
   with k3 = 6.45e-18 litre second^-1
10. cGMP_dot_PKG_slash_kenz_1: Gsub + cGMP_dot_PKG <=> cGMP_dot_PKG_slash_kenz_slash_kenz_cplx
   rate = k1 * Gsub * cGMP_dot_PKG - k2 * cGMP_dot_PKG_slash_kenz_slash_kenz_cplx
   with k1 = 3e-17 litre^2 10^-6 mole^-1 second^-1, k2 = 4.8e-18 litre second^-1
   Km - 0.2 Vmax - 0.72 Shinya Kuroda, J.Neurosci, 2001, 21(15):5693-5702
11. cGMP_dot_PKG_slash_kenz_2: cGMP_dot_PKG_slash_kenz_slash_kenz_cplx => Gsub_star_ + cGMP_dot_PKG
   rate = k3 * cGMP_dot_PKG_slash_kenz_slash_kenz_cplx
   with k3 = 1.2e-18 litre second^-1

This is Kuroda2001_NO_cGMP_Pathway (BioModels MODEL4780181279).

Publication: PMID 11466441